Ortholog: U8 snoRNA-decapping enzyme
KEGG ortholog K16855
Symbol: NUDT16
EC: 3.6.1.62, 3.6.1.64

Reactions catalysed
* IDP + H2O <=> IMP + Orthophosphate (R00961)
* dIDP + H2O <=> 2'-Deoxyinosine 5'-phosphate + Orthophosphate (R10235)
* m7G(5')pppR-mRNA + H2O <=> N7-Methylguanosine 5'-diphosphate + 5'-Phospho-[mRNA] (R10815)

Pathways
* Purine metabolism (map00230)
* Metabolic pathways (map01100)
* Nucleotide metabolism (map01232)
* RNA degradation (map03018)

Functional classification
* KEGG Orthology (KO) > Brite Hierarchies > Protein families: genetic information processing > Messenger RNA biogenesis
* Enzymes > 3. Hydrolases > 3.6  Acting on acid anhydrides > 3.6.1  In phosphorus-containing anhydrides > 3.6.1.62  5'-(N7-methylguanosine 5'-triphospho)-[mRNA] hydrolase
* Enzymes > 3. Hydrolases > 3.6  Acting on acid anhydrides > 3.6.1  In phosphorus-containing anhydrides > 3.6.1.64  inosine diphosphate phosphatase
* Messenger RNA biogenesis > Eukaryotic type > mRNA degradation factors > 5'-3' decay > 5' exonucleases

Genes in model organisms
* Homo sapiens (human): NUDT16
* Mus musculus (house mouse): Nudt16l2, Nudt16
* Rattus norvegicus (rat): Nudt16, Nudt16l2
* Danio rerio (zebrafish): zgc:103759

References
* Lu G et al. hNUDT16: a universal decapping enzyme for small nucleolar RNA and cytoplasmic mRNA. Protein Cell 2:64-73 (2011) doi:10.1007/s13238-011-1009-2
